WASH1
Organism: Homo sapiens
Source: UniProt family, family

Members (5):
WASH2P, WASH3P, WASH4P, WASH6P, WASHC1